# Dermis
Organism: Homo sapiens
Source: UniProt tissue, tissue

Members (14):
1. ACKR2, AMBP, CCL22, COL22A1, FLOT2, HMCN1, LAMA4, NLRP10, OPN1SW, OPN3, PRRX2, SNAI2, SNRPE, TWIST2